EC 3.2.2.6: ADP-ribosyl cyclase/cyclic ADP-ribose hydrolase (BRENDA) (part 2 of 2)
Reaction: cyclic ADP-ribose + H2O = ADP-D-ribose

Ikeda, T.; Takasawa, S.; Noguchi, N.; Nata, K.; Yamauchi, A.; Takahashi, I.; Yoshikawa, T.; Sugawara, A.; Yonekura, H.; Okamoto, H. Identification of a major enzyme for the synthesis and hydrolysis of cyclic ADP-ribose in amphibian cells and evolutional conservation of the enzyme from human to invertebrate (2012), Mol. Cell. Biochem., 366, 69-80.
Organisms: Xenopus laevis
Protein: CD38 (H7C831) (gene cd38)
Natural substrates and products: cyclic ADP-ribose + H2O -> ADP-D-ribose; frog CD38 enzyme shows NAD+ glycohydrolase, ADP-ribosyl cyclase, and cyclic ADP-ribosyl hydrolase activities; NAD+ -> cyclic ADP-ribose + nicotinamide; NAD+ + H2O -> ADP-D-ribose + nicotinamide (overall reaction)
Specific activity: 0.0604 µmol/min/mg (NAD+-glycohydrolase activityin crude cell extract, pH 7.4, 37°C)
Function: evolution (the CD38-cADPR signaling system is conserved during vertebrate evolution, phylogenetic tree); physiological function (the enzyme is CD38-cADPR signaling system in frog cells)
Localisation: membrane (most frog enzyme (81%) is distributed in the membrane fraction (5% in mitochondrial fraction and 14% in microsomal fraction)); microsome; mitochondrion (mitochondrial membrane)
Source tissue: brain; liver; the enzyme is ubiquitously expressed in various tissues
Post-translational modification: glycoprotein
Subunits: x * 45000, SDS-PAGE, x * 28970, sequence calculation
Molecular weight: 28970 Da (x * 45000, SDS-PAGE, x * 28970, sequence calculation); 45000 Da (x * 45000, SDS-PAGE, x * 28970, sequence calculation)
pH optimum: 7.4 (assay at)
Temperature optimum: 37 °C (assay at)
Cloning: gene cd38, eight exons, DNA and amino acid sequence determination and analysis, sequence comparison to the human enzyme, phylogenetic tree, expression in COS-7 cells
Names used: CD38

Coskun, O.; Nurten, R. Purification of NAD+ glycohydrolase from human serum (2013), Oncol. Lett., 6, 227-231.
Organisms: Homo sapiens
Protein: CD38 (P28907)
Natural substrates and products: cyclic ADP-ribose + H2O -> ADP-D-ribose; NAD+ -> cyclic ADP-ribose + nicotinamide; NAD+ + H2O -> ADP-D-ribose + nicotinamide (overall reaction)
Localisation: extracellular (surface antigen CD38); soluble
Source tissue: blood serum (surface antigen CD38)
Subunits: monomer (1 * 39000, SDS-PAGE)
Molecular weight: 38000 Da (gel filtration); 39000 Da (1 * 39000, SDS-PAGE)
pI: 6.4-6.6 (isoelectric focusing)
Purification: native enzyme 480fold from serum by ammonium sulfate fractionation, affinity chromatography, gel filtration, and isoelectric focusing, and again gel filtration, to homogeneity
Names used: CD38; NAD+ glycohydrolase

Egea, P.F.; Muller-Steffner, H.; Kuhn, I.; Cakir-Kiefer, C.; Oppenheimer, N.J.; Stroud, R.M.; Kellenberger, E.; Schuber, F. Insights into the mechanism of bovine CD38/NAD+ glycohydrolase from the X-ray structures of its Michaelis complex and covalently-trapped intermediates (2012), PLoS ONE, 7, e34918.
Organisms: Bos taurus
Protein: CD38 (Q9TTF5)
Reaction and mechanism: NAD+ + H2O = ADP-D-ribose + nicotinamide + H+ (structure-function analysis and reaction mechanism, overview. The nicotinamide-ribosyl bond of NAD+ is cleaved via a dissociative process with a late transition state, leading to a ribooxocarbenium ion reaction intermediate stabilized by the side-chain of invariant Glu218. This rate-determining step is followed by two nucleophilic reactions in competition: (i) an intermolecular pathway involving a rapid trapping from the b-face of this intermediate by a water molecule (NAD+ glycohydrolase activity) or by competing neutral nucleophiles such as pyridines (transglycosidation reactions) or alcohols (e.g., methanolysis), and (ii) an intramolecular reaction between N1 of the adenine ring and C19 (anomeric carbon) of the oxocarbenium ion leading to the formation of cyclic ADP-ribose (ADP-ribosyl cyclase activity). This latter reaction represents a kinetically minor step relative to solvolysis)
Natural substrates and products: the enzyme catalyses the hydrolysis of NAD+ into nicotinamide and ADP-ribose and the formation of cyclic ADP-ribose (cADPR); NAD+ + H2O -> ADP-D-ribose + nicotinamide
KM: steady state kinetics; 0.0171 mM for NAD+ (pH 7.4, 37°C, recombinant wild-type enzyme); 0.0187 mM for NAD+ (pH 7.4, 37°C, recombinant mutant S185A); 0.0229 mM for NAD+ (pH 7.4, 37°C, recombinant mutant R216A); 0.0246 mM for NAD+ (pH 7.4, 37°C, recombinant mutant W168A); 0.0247 mM for NAD+ (pH 7.4, 37°C, recombinant mutant E218Q); 0.0277 mM for NAD+ (pH 7.4, 37°C, recombinant mutant K120A)
Function: invariant glutamate 218 identified is the catalytic residue of the enzyme, Structure homology modelling, overview
Post-translational modification: glycoprotein (N-linked glycosylation near the active site)
Variants: E218Q (site-directed mutagenesis, catalytic site mutant, crystal structure analysis, almost inactive mutant); K120A (site-directed mutagenesis, the mutant shows reduced activity compared to the wild-type enzyme); construction of CD38/NAD+ glycohydrolase truncated for the first 31 amino acids that encompass the transmembrane and short intracellular domains; R216A (site-directed mutagenesis, the mutant shows reduced activity compared to the wild-type enzyme); S185A (site-directed mutagenesis, the mutant shows reduced activity compared to the wild-type enzyme); W168A (site-directed mutagenesis, the mutant shows reduced activity compared to the wild-type enzyme)
pH optimum: 7.4 (assay at)
Temperature optimum: 37 °C (assay at)
Crystal structure: mono N-glycosylated forms of soluble enzyme ecto-domain (residues 32-278) and catalytic residue mutant Glu218Gln, in apo state or bound to 2'-fluorinated NAD+ derivatives aFNAD or rFNAD, hanging drop vapour diffusion method, from 20-30% PEG 4000, 50-250 mM ammonium sulfate and 100 mM sodium cacodylate, sodium acetate or MES, pH 6.0-6.5, room temperature, soaking of crystals in 1-3 mM ligand solution, X-ray diffraction structure determination and analysis at 1.8 A resolution, molecular replacement
Cloning: recombinant expression of bovine CD38/NAD+ glycohydrolase truncated for the first 31 amino acids that encompass the transmembrane and short intracellular domains in Pichia pastoris. The construct comprises a DNA fragment encoding the ecto-domain in the expression plasmid pPICZaA in frame with the yeast alpha-factor secretion signal sequence under the transcriptional control of the AOX1 promoter and keeping its original stop codon
Names used: bCD38; CD38/NAD+ glycohydrolase; NADase

Chini, C.; Hogan, K.A.; Warner, G.M.; Tarrago, M.G.; Peclat, T.R.; Tchkonia, T.; Kirkland, J.L.; Chini, E. The NADase CD38 is induced by factors secreted from senescent cells providing a potential link between senescence and age-related cellular NAD+ decline (2019), Biochem. Biophys. Res. Commun., 513, 486-493 .
Organisms: Homo sapiens
Protein: CD38 (P28907)
Function: physiological function (senescent cells do not have high expression of CD38. The senescent associated secretory phenotype factors secreted by senescent cells induce CD38 mRNA and protein expression and increase CD38-NADase activity in non-senescent cells such as endothelial cells or bone marrow derived macrophages)
Expression: no induction of CD38 mRNA by senescence itself. Cytokines and chemokines expressed by senescent cells induce CD38 expression in macrophages
Source tissue: HUVEC cell
Names used: CD38

Shu, B.; Feng, Y.; Gui, Y.; Lu, Q.; Wei, W.; Xue, X.; Sun, X.; He, W.; Yang, J.; Dai, C. Blockade of CD38 diminishes lipopolysaccharide-induced macrophage classical activation and acute kidney injury involving NF-kappaB signaling suppression (2018), Cell. Signal., 42, 249-258 .
Organisms: Mus musculus
Protein: Cd38 (P56528)
Function: physiological function (in cultured macrophages, lipopolysaccharide LPS can upregulate CD38 expression in time- and dose-dependent manner. Knocking down or blockade of CD38 in macrophages inhibits LPS-induced macrophage M1 polarization accompanied by diminished NF-kappaB signaling activation. In a mouse model with LPS-induced acute kidney injury, blocking CD38 with quercetin significantly relieves kidney dysfunction, kidney pathological changes as well as inflammatory cell accumulation)
Expression: up-regulated (in cultured macrophages, lipopolysaccharide LPS can upregulate CD38 expression in time- and dose-dependent manner)
Source tissue: RAW-264.7 cell
Names used: CD38